UGT1A1 (Homo sapiens): relations recorded in Comparative Toxicogenomics Database
This database curates links between chemicals and genes. Its gene-to-gene pairs are inferred by rule, often only because both genes are linked to the same chemical, so the cited papers may not show a direct effect.

UGT1A1 catalyses a step that follows the step catalysed by ACHE [PMID 12920162, 30080993]; AKR1C3 [PMID 15117964, 15472229, 15593333, 15769885, 16051636, 17898154 and 7 more]; BCHE [PMID 12920162, 30080993]; CES2 [PMID 8930175, 12920162]; CGB3 [PMID 15117964, 15472229, 15593333, 15769885, 16051636, 17898154 and 6 more]; CGB5 [PMID 15117964, 15472229, 15593333, 15769885, 16051636, 17898154 and 6 more]; CGB8 [PMID 15117964, 15472229, 15593333, 15769885, 16051636, 17898154 and 6 more]; CYP19A1 [PMID 9435150, 15117964, 15472229, 15593333, 15769885, 16024248 and 13 more]; CYP1A1 [PMID 11442279, 15310245, 15769885, 15986396, 16167840, 17279779 and 2 more]; CYP1A2 [PMID 9241656, 11442279, 12401345, 15155549, 15155557, 15310245 and 17 more]; CYP1B1 [PMID 11442279, 14557274, 15310245, 15769885, 15986396, 17279779 and 1 more]; CYP2B6 [PMID 9241656, 15155549, 23850985]; CYP2C19 [PMID 9241656, 9714305, 11442279, 15117964, 15155549, 15310245 and 12 more]; CYP2C9 [PMID 19408964, 25986145]; CYP2D6 [PMID 12920162, 15625333, 16595712, 21241245]; CYP2E1 [PMID 9241656, 15155549]; FSHB [PMID 15117964, 15472229, 15593333, 15769885, 16051636, 17028438 and 8 more]; HSD17B1 [PMID 15117964, 15472229, 15593333, 15769885, 16051636, 16054388 and 7 more]; HSD17B12 [PMID 15117964, 15472229, 15593333, 15769885, 16051636, 16166196 and 8 more]; HSD17B2 [PMID 15117964, 15472229, 15593333, 15769885, 16051636, 16054388 and 6 more]; HSD17B4 [PMID 15117964, 15472229, 15593333, 15769885, 16051636, 16054388 and 6 more]; HSD17B7 [PMID 15117964, 15472229, 15593333, 15769885, 16051636, 16054388 and 6 more]; IGF2 [PMID 15117964, 15472229, 15593333, 15769885, 16051636, 17898154 and 6 more]; SLC22A1 [PMID 11442279, 14557274, 24947867]; SLC22A11 [PMID 12388633, 15843492].
UGT1A1 catalyses a step that follows the step catalysed by SLC22A6 [PMID 12388633, 14557274, 15843492, 15988124, 21244849]; SLC22A8 [PMID 14557274, 21244849]; SLC22A9 [PMID 12388633, 15843492]; SLCO1A2 [PMID 7263841, 8405382, 9007731, 9334206, 11442279, 12507753 and 2 more]; SLCO1B1 [PMID 7263841, 8405382, 9007731, 9334206, 11442279, 12507753 and 2 more]; SLCO1B3 [PMID 11442279, 14557274, 24947867]; SLCO2A1 [PMID 11442279, 14557274, 24947867]; SLCO2B1 [PMID 11442279, 14557274, 24947867]; SLCO5A1 [PMID 11442279, 14557274, 24947867]; TGFB1 [PMID 15117964, 15472229, 15593333, 15769885, 16051636, 17898154 and 6 more]; TNF [PMID 15117964, 15472229, 15593333, 15769885, 16030167, 16051636 and 6 more]; VKORC1 [PMID 19408964, 25986145].
UGT1A1 controls consumption of (S)-naringenin [PMID 14557274]; 1-Hydroxypyrene [PMID 15802387]; 17alpha-ethynylestradiol [PMID 12756209, 15286053, 15921999, 17898154]; 17beta-estradiol [PMID 15117964, 15472229, 15593333, 15769885, 16051636, 17898154 and 5 more]; 2',4,4',6'-tetrahydroxychalcone [PMID 14557274]; 2',5'-Dihydroxychalcone [PMID 14557274]; 2,3,7,8-tetrachlorodibenzodioxine [PMID 15258113]; 2-hydroxy-17beta-estradiol [PMID 14871858, 15117964]; 2-hydroxyestrone [PMID 15117964]; 2-methoxy-17beta-estradiol [PMID 15117964]; 20-HETE [PMID 15231852]; 4-[(1E)-1,2-diphenylbut-1-en-1-yl]phenol [PMID 29285606]; 4-hydroxyestrone [PMID 15117964]; 4-hydroxyphenytoin [PMID 15855726]; 4-methylumbelliferone [PMID 15378558, 15593333, 15802387, 24728488, 31812603, 33290829 and 1 more]; 4-nitrophenol [PMID 15802387, 24728488]; Bropirimine [PMID 14555337]; Grepafloxacin [PMID 15769885]; Muraglitazar [PMID 17898154]; N-hydroxy-PhIP [PMID 11442279, 15310245, 15769885, 15986396]; PhIP [PMID 15708579]; Resveratrol [PMID 17991766, 23965644]; Sitafloxacin [PMID 15769885]; Thymol [PMID 14557274]; alizarin [PMID 14557274].
UGT1A1 controls consumption of anthraflavic acid [PMID 12756209, 14557274]; anthrarobin [PMID 14557274]; apigenin [PMID 14557274]; arachidonic acid [PMID 15231852]; belinostat [PMID 23382909]; benzamidoxime [PMID 15788365]; benzo[a]pyrene [PMID 14557274]; bergomottin [PMID 14557274]; bilirubin IXalpha [PMID 12153725, 15557560, 15921999, 15988124, 17599282, 17898154 and 6 more]; biochanin A [PMID 14557274]; bisphenol A [PMID 18990428, 22154984, 24728488, 26999266]; buprenorphine [PMID 12756209]; calycosin [PMID 25044472]; capsaicin [PMID 14557274]; carvedilol [PMID 14744946, 16849011]; chrysin [PMID 10950852, 14557274]; coumestrol [PMID 14557274]; curcumin [PMID 14557274]; daidzein [PMID 14557274]; dibenzo[a,l]pyrene [PMID 21780761]; diethylstilbestrol [PMID 23126256]; emodin [PMID 14557274]; entacapone [PMID 15802387]; equol [PMID 14557274]; estriol [PMID 15117964].
UGT1A1 controls consumption of estrogen [PMID 15987428]; estrone [PMID 15117964, 15472229]; etoposide [PMID 17151191]; eugenol [PMID 14557274]; ezetimibe [PMID 14977865]; farnesol [PMID 15320866]; fisetin [PMID 14557274]; flurbiprofen [PMID 15843492]; formononetin [PMID 14557274]; galangin [PMID 14557274]; genistein [PMID 14557274, 15988124]; glabridin [PMID 25765239]; ibuprofen [PMID 15843492]; indometacin [PMID 15843492]; irinotecan [PMID 12960109, 15517893, 15523087, 15655543, 15716465, 15833930 and 3 more]; isoliquiritigenin [PMID 14557274]; kaempferol [PMID 14557274]; ketoprofen [PMID 15843492]; labetalol [PMID 18098064]; laropiprant [PMID 17132765]; masoprocol [PMID 14557274]; methoxychlor [PMID 15205390]; morin [PMID 14557274]; morphine [PMID 12920162]; moxifloxacin [PMID 15769885].
UGT1A1 controls consumption of naproxen [PMID 15843492]; obeticholic acid [PMID 31299240]; ofloxacin [PMID 15769885]; paracetamol [PMID 8687483, 16258079, 17898154]; pectolinarigenin [PMID 37797876]; plumbagin [PMID 14557274]; prostaglandin B1 [PMID 15231852]; pterostilbene [PMID 23965644]; puerarin [PMID 22648071]; quercetin [PMID 11442279, 14557274]; quinizarin [PMID 14557274]; raloxifene hydrochloride [PMID 22661630, 23682072]; scopoletin [PMID 15802387]; sulindac [PMID 15843492]; sulindac sulfone [PMID 15843492]; trans-piceid [PMID 17009167]; troglitazone [PMID 11201174]; warfarin [PMID 19408964]; zearalenone [PMID 14557274].
UGT1A1 controls production of 4-methylumbelliferone beta-D-glucuronide [PMID 31812603, 33290829].
UGT1A1 has its expression controlled by AHR [PMID 16399344, 22496397, 29584932, 31621310, 33263770]; BRCA1 [PMID 21507987]; HNF1A [PMID 23401472]; IL1B [PMID 15382119]; NR1I2 [PMID 18098064, 25472953]; NR1I3 [PMID 22761658]; TGFB1 [PMID 30165855].
UGT1A1 has its state changed by BRCA1 [PMID 21507987]; CXCL8 [PMID 21507987, 28238931]; CYP2C9 [PMID 25393417, 25986145]; HSPA1A [PMID 21507987, 31730894]; VKORC1 [PMID 25393417, 25986145].
UGT1A1 is affected by (+)-catechin [PMID 35868516]; (+)-taxifolin [PMID 29584932]; (Z)-ligustilide [PMID 30243965]; 1,2,5,6,9,10-hexabromocyclododecane [PMID 36572169]; 17beta-estradiol [PMID 15072547, 15378558, 17982697, 30165855, 30248606]; 2,3,7,8-tetrachlorodibenzodioxine [PMID 12566446, 16155002, 16399344, 17256720, 19144771, 19474220 and 12 more]; 2-(2-amino-3-methoxyphenyl)chromen-4-one [PMID 15090468, 15896333, 17256720]; 3,4,8-Trimethyl-1H,2H,3H-imidazo[4,5-F]quinoxalin-2-imine [PMID 23810796]; 3-methyl-3H-imidazo[4,5-f]quinolin-2-amine [PMID 31542801]; 3-methylcholanthrene [PMID 18203689, 19118567, 33811995]; 4,4'-sulfonyldiphenol [PMID 31207516]; 4-methylumbelliferone [PMID 26875642]; 5,7-dihydroxy-4'-methoxyflavone [PMID 31621310]; 5-aza-2'-deoxycytidine [PMID 23401472]; 5-methoxypsoralen [PMID 17599282]; Aroclor 1254 [PMID 16934159, 17851650]; Arsenic [PMID 27060662]; Bisphenol B [PMID 22214767]; CGP 52608 [PMID 28238834]; Clofop [PMID 15771232]; Erucin [PMID 15896333]; Flavonoids analog [PMID 15104253]; Ginkgolide A [PMID 19034627]; Gold [PMID 36057382]; LY294002 [PMID 15896333].
UGT1A1 is affected by Licochalcone A [PMID 26875642]; MK 571 [PMID 30237061]; MeIQx [PMID 22138251, 23810796]; N(alpha)-methyl-L-tryptophan [PMID 31054353]; Niflumic acid [PMID 15593333]; Nor-9-carboxy-delta9-THC [PMID 30521419]; Omeprazole [PMID 19118567, 25626140]; PhIP [PMID 22138251, 23810796, 29877212, 31542801]; Resveratrol [PMID 17287390, 20716633]; Rosiglitazone [PMID 25572481, 31233785]; SB 203580 [PMID 17256720]; Shikonin [PMID 31128210]; U0126 [PMID 17256720]; afimoxifene [PMID 15072547]; aflatoxin B1 [PMID 29549414, 30157460, 31542801]; alpha-tocotrienol [PMID 15269186]; amentoflavone [PMID 29470958]; androsterone [PMID 23126256]; anthra[1,9-cd]pyrazol-6(2H)-one [PMID 17256720]; apigenin [PMID 15090468, 29584932, 31621310]; atrazine [PMID 24343343]; belinostat [PMID 33290829]; benzo[a]pyrene [PMID 12566446, 17065433, 20127859, 20403331, 21458546, 21507987 and 6 more]; beta-naphthoflavone [PMID 12566446, 16399344, 17917264, 19118567, 19144771, 19695238 and 2 more]; beta-tocotrienol [PMID 15269186].
UGT1A1 is affected by bilirubin IXalpha [PMID 15334623, 15382119]; biochanin A [PMID 31621310]; bisphenol A [PMID 21932408, 22214767, 30248606, 31207516, 36893891]; bisphenol F [PMID 31207516]; butylated hydroxyanisole [PMID 18227147, 19144771]; butyric acid [PMID 30439556, 31621310]; cadmium dichloride [PMID 27060662]; caffeic acid [PMID 35868516]; caffeine [PMID 18227147]; calcitriol [PMID 21592394, 27107558]; carbamazepine [PMID 17381134, 27413119]; chenodeoxycholic acid [PMID 27174168, 33819548]; chlorogenic acid [PMID 35868516]; chlorpyrifos [PMID 24343343, 26998704, 36893891]; chrysin [PMID 10950852, 11442279, 15104253, 16003560, 17256720, 17599282 and 1 more]; clofibric acid [PMID 15771232]; clotrimazole [PMID 15849716]; clozapine [PMID 18227147]; coumarins [PMID 17599282]; curcumin [PMID 16819192]; cycloheximide [PMID 15072547]; cyclosporin A [PMID 32253466]; cylindrospermopsin [PMID 23726867]; daidzein [PMID 16051636]; delta-tocotrienol [PMID 15269186].
UGT1A1 is affected by deoxycholic acid [PMID 33819548]; dexamethasone [PMID 15102944, 15557560, 15560369, 20607812, 21041162, 29222744]; dibutyl phthalate [PMID 36893891]; diclofenac [PMID 15334623, 15593333, 18227147, 33290829]; diflunisal [PMID 15593333]; dioxygen [PMID 19695866, 33811995]; dipyridamole [PMID 30237061]; endosulfan [PMID 24343343]; fenofibrate [PMID 25572481]; flunitrazepam [PMID 15334623]; fulvestrant [PMID 15072547]; furosemide [PMID 18227147]; fusidic acid [PMID 27676153]; gemfibrozil [PMID 15771232]; genistein [PMID 16051636, 18634814]; ginkgolide B [PMID 19034627]; glycochenodeoxycholic acid [PMID 33819548]; glycocholic acid [PMID 33819548]; glycodeoxycholic acid [PMID 33819548]; hyperforin [PMID 24259679]; imperatorin [PMID 17599282]; indometacin [PMID 15593333]; indoxyl sulfate [PMID 20000589]; isoflavones [PMID 31621310]; kaempferol [PMID 35063619].
UGT1A1 is affected by ketoconazole [PMID 16608920, 22447115, 36893891]; ketoprofen [PMID 15593333]; leflunomide [PMID 28988120]; luteolin [PMID 20403331, 29584932]; mangiferin [PMID 22815239]; methotrexate [PMID 20854796]; morin [PMID 35063619]; myricetin [PMID 35063619]; naproxen [PMID 15593333]; nilotinib [PMID 26875642]; notoginsenoside R1 [PMID 25472953]; obeticholic acid [PMID 27939613]; opicapone [PMID 35810997]; osimertinib [PMID 34044055]; p-Coumaric acid [PMID 35868516]; p-coumaric acid [PMID 35868516]; paracetamol [PMID 15593333, 23333575, 26772156, 29067470, 33387578, 33811995]; parathion [PMID 17982697, 34813904]; pectolinarigenin; perfluorodecanoic acid [PMID 27344344, 35337807]; perfluorododecanoic acid [PMID 35337807]; perfluorohexanesulfonic acid [PMID 35337807, 37995155]; perfluorooctane-1-sulfonic acid [PMID 19045937, 31809754, 32253466, 32979393, 35337807, 37148813]; perfluorooctanoic acid [PMID 31809754, 32253466, 35337807]; phenobarbital [PMID 15986414, 17381134, 19084549, 19144771, 19162173, 19695238 and 6 more].
UGT1A1 is affected by phenylbutazone [PMID 23126256]; phenytoin [PMID 10421657, 15849716, 17381134, 27413119]; phloretin [PMID 35868516]; phlorizin [PMID 35868516]; pioglitazone [PMID 31233785]; pirinixic acid [PMID 17151188, 23811191]; pregnenolone 16alpha-carbonitrile [PMID 16155002, 19144771, 19162173, 22496397, 22659317, 27413119 and 1 more]; progesterone [PMID 18098064]; pterostilbene [PMID 31812603]; quercetin [PMID 12756216, 21565894, 29584932, 35063619]; rifampicin [PMID 15104253, 15771232, 15849716, 18098064, 22126990, 24259679 and 3 more]; ritonavir [PMID 15849716]; robinetin [PMID 29584932]; silibinin [PMID 15155549]; sodium acetate trihydrate [PMID 31621310]; sodium propionate [PMID 31621310]; sulforaphane [PMID 12151360, 12756216, 12949046, 15090468, 15896333]; sulindac [PMID 17985343]; sulindac sulfide [PMID 17985343]; sulindac sulfone [PMID 17985343]; tebuconazole [PMID 30458266]; testosterone [PMID 21592394]; ticlopidine [PMID 18227147]; tienilic acid [PMID 18227147]; trichostatin A [PMID 30439556].
UGT1A1 is affected by triclocarban [PMID 22761658]; triclosan [PMID 19910387, 29849464]; troglitazone [PMID 25572481]; valproic acid [PMID 17381134, 25084468, 29501571]; warfarin [PMID 25393417]; xanthohumol [PMID 22138251].
UGT1A1 is in a complex with AHR; ARNT; BRCA1; RORA.